Reactions with no subsystem in Thermotoga maritima MSB8
Subsystem of OptFlux repository model iTZ479, a genome-scale metabolic model of Thermotoga maritima MSB8. It holds 83 reactions.

1. Biomass Thermotoga - values taken from iJR904 (BiomassEcoli_TM)
   0.05 5-Methyltetrahydrofolate + 0.003495 Thermotoga maritima glycolipid 1 + 0.003495 Thermotoga maritima glycolipid 2 + 5e-05 Acetyl-CoA + 0.488 L-Alanine + 0.001 AMP + 0.281 L-Arginine + 0.458 L-Aspartate + 45.7318 ATP + 6e-06 CoA + 0.126 CTP + 0.087 L-Cysteine + 0.0247 dATP + 0.0254 dCTP + 0.0254 dGTP + 0.001398 13,14-Dimethyloctacosanedioic acid ACP (C30:0 ACP) + 0.001398 15,16-Dimethyltriacontanedioic acid ACP (C32:0 ACP) + 0.0247 dTTP + 1e-05 FAD + 0.25 L-Glutamine + 0.25 L-Glutamate + 0.582 Glycine + 0.154 Glycogen + 0.203 GTP + 45.5608 H2O + 0.09 L-Histidine + 0.276 L-Isoleucine + 0.428 L-Leucine + 0.326 L-Lysine + 0.146 L-Methionine + 0.00215 NAD+ + 5e-05 NADH + 0.00013 NADP+ + 0.0004 NADPH + 0.001398 1,2-dihexadecanoyl-sn-glycerol 3-phosphate + 0.0276 Peptidoglycan subunit of Thermotoga maritima + 0.001398 Phosphatidylglycerophosphate (dihexadecanoyl, n-C16:0) + 0.176 L-Phenylalanine + 0.21 L-Proline + 0.035 Putrescine + 0.205 L-Serine + 0.007 Spermidine + 3e-06 Succinyl-CoA + 0.241 L-Threonine + 0.054 L-Tryptophan + 0.131 L-Tyrosine + 0.001398 Undecaprenyl diphosphate + 0.136 UTP + 0.402 L-Valine → 45.5608 ADP + 45.5603 H+ + 45.5628 Phosphate + 0.7302 Diphosphate  (cytoplasm)

2. di-myo-inositol 1,1' phosphate demand (DM_dip_d_d_c)
   di-myo-inositol 1,1' phosphate [cytoplasm] → 4hba [extracellular]

3. DM pydx5p(c) (DM_pydx5p_c)
   Pyridoxal 5'-phosphate [cytoplasm] → 5mta [extracellular]

4. DM sprm(c) (DM_sprm_c)
   Spermine [cytoplasm] → Apoprotein [extracellular]

5. Thiamin pyrophosphate demand (DM_thmpp_c)
   Thiamine diphosphate [cytoplasm] → Di-myo-inositol 1,1' phosphate [extracellular]

6. Acetate exchange (EX_ac_e)
   Acetate → Glycolaldehyde  (extracellular)

7. L-Alanine exchange (EX_ala_L_e)
   L-Alanine → pap  (extracellular)

8. amylose (n=300 repeat units, alpha-1,4-glc) exchange (EX_amylose300_e)
   amylose (n=300 repeat units, alpha-1,4-glc) → Pyridoxal 5'-phosphate  (extracellular)

9. L-Arabinose exchange (EX_arab_L_e)
   L-Arabinose → sprm  (extracellular)

10. cellulose (n=4 repeating units) exchange (EX_cell4_e)
   cellulose (n=4 repeating units) → Thiamine diphosphate  (extracellular)

11. celluose (n=500 repeating units, beta-1,4 glc) exchange (EX_cell500_e)
   celluose (n=500 repeating units, beta-1,4 glc) → ac  (extracellular)

12. cellulose (n=6 repeating units) exchange (EX_cell6_e)
   cellulose (n=6 repeating units) → L-Alanine  (extracellular)

13. cellobiose exchange (EX_cellb_e)
   cellobiose → Amylose (n=300 repeat units, alpha-1,4-glc)  (extracellular)

14. CO2 exchange (EX_co2_e)
   CO2 ⇌ L-Arabinose  (extracellular)

15. Cytosine exchange (EX_csn_e)
   Cytosine → Cellulose (n=4 repeating units)  (extracellular)

16. Fe2+ exchange (EX_fe2_e)
   Celluose (n=500 repeating units, beta-1,4 glc) → Fe2+  (extracellular)

17. Fe3+ exchange (EX_fe3_e)
   Fe3+ ⇌ Cellulose (n=6 repeating units)  (extracellular)

18. D-Fructose exchange (EX_fru_e)
   D-Fructose → Cellobiose  (extracellular)

19. D-Galactose exchange (EX_gal_e)
   D-Galactose → CO2  (extracellular)

20. galactomannan(n=4 repeat units mannose, beta-1,4 man) exchange (EX_galman4_e)
   galactomannan(n=4 repeat units mannose, alpha-1,4 man) → csn  (extracellular)

21. galactomannan(n=6 repeat units mannose, beta-1,4 man) exchange (EX_galman6_e)
   galactomannan(n=6 repeat units mannose, alpha-1,4 man) → fe2  (extracellular)

22. galactomannan (n=600 repeat units mannose, beta-1,4 man) exchange (EX_galman600_e)
   galactomannan (n=600 repeat units mannose, alpha-1,4 man) → fe3  (extracellular)

23. D-Glucose exchange (EX_glc_e)
   D-Glucose ⇌ D-Fructose  (extracellular)

24. glucomannan (n=4 repeat units, glc beta-1,4 man) exchange (EX_glcman4_e)
   glucomannan (n=4 repeat units, glc beta-1,4 man) → gal  (extracellular)

25. glucomannan (n=6 repeat units, glc beta-1,4 man) exchange (EX_glcman6_e)
   glucomannan (n=6 repeat units, glc beta-1,4 man) → Galactomannan(n=4 repeat units mannose, alpha-1,4 man)  (extracellular)

26. glucomannan (n=600 repeat units, glc beta-1,4 man) exchange (EX_glcman600_e)
   glucomannan (n=600 repeat units, glc beta-1,4 man) → Galactomannan(n=6 repeat units mannose, alpha-1,4 man)  (extracellular)

27. beta-1,3/1,4-glucan (Barley, n=1500, Glc beta1->3,4 Glc) exchange (EX_glucan1500_e)
   beta-1,3/1,4-glucan (Barley, n=1500, Glc beta1->3,4 Glc) → Galactomannan (n=600 repeat units mannose, alpha-1,4 man)  (extracellular)

28. beta-1,3/1,4-glucan (Barley, n=4, Glc beta1->3,4 Glc) exchange (EX_glucan4_e)
   beta-1,3/1,4-glucan (Barley, n=4, Glc beta1->3,4 Glc) → D-Glucose  (extracellular)

29. beta-1,3/1,4-glucan (Barley, n=6, Glc beta1->3,4 Glc) exchange (EX_glucan6_e)
   beta-1,3/1,4-glucan (Barley, n=6, Glc beta1->3,4 Glc) → Glucomannan (n=4 repeat units, glc beta-1,4 man)  (extracellular)

30. Glycerol exchange (EX_glyc_e)
   Glycerol → Glucomannan (n=6 repeat units, glc beta-1,4 man)  (extracellular)

31. Glycerol 3-phosphate exchange (EX_glyc3p_e)
   Glycerol 3-phosphate → Glucomannan (n=600 repeat units, glc beta-1,4 man)  (extracellular)

32. glycogen (n=1500 repeat units) (glc alpha 1,4/6 glc) exchange (EX_glycogen1500_e)
   glycogen (n=1500 repeat units) (glc alpha 1,4/6 glc) → Beta-1,3/1,4-glucan (Barley, n=1500, Glc beta1->3,4 Glc)  (extracellular)

33. H+ exchange (EX_h_e)
   H+ ⇌ Beta-1,3/1,4-glucan (Barley, n=4, Glc beta1->3,4 Glc)  (extracellular)

34. H2 exchange (EX_h2_e)
   H2 → Beta-1,3/1,4-glucan (Barley, n=6, Glc beta1->3,4 Glc)  (extracellular)

35. H2O exchange (EX_h2o_e)
   H2O ⇌ Glycerol  (extracellular)

36. Hydrogen sulfide exchange (EX_h2s_e)
   Hydrogen sulfide → Glycerol 3-phosphate  (extracellular)

37. Bicarbonate exchange (EX_hco3_e)
   Bicarbonate → Glycogen (n=1500 repeat units) (glc alpha 1,4/6 glc)  (extracellular)

38. L-Isoleucine exchange (EX_ile_L_e)
   L-Isoleucine → H+  (extracellular)

39. myo-Inositol exchange (EX_inost_e)
   myo-Inositol → h2  (extracellular)

40. L-Lactate exchange (EX_lac_L_e)
   L-Lactate → H2O  (extracellular)

41. Lactose exchange (EX_lcts_e)
   Lactose → h2s  (extracellular)

42. L-Leucine exchange (EX_leu_L_e)
   L-Leucine → hco3  (extracellular)

43. laminarin (n=30 repeat units, beta -1,3 glc) exchange (EX_lmn30_e)
   laminarin (n=30 repeat units, beta -1,3 glc) → L-Isoleucine  (extracellular)

44. Laminaribiose exchange (EX_lmnrib_e)
   Laminaribiose → Myo-Inositol  (extracellular)

45. Maltose exchange (EX_malt_e)
   Maltose → L-Lactate  (extracellular)

46. Maltotriose exchange (EX_malttr_e)
   Maltotriose → lcts  (extracellular)

47. Maltotetraose exchange (EX_maltttr_e)
   Maltotetraose → L-Leucine  (extracellular)

48. D-Mannose exchange (EX_man_e)
   D-Mannose → lmn2  (extracellular)

49. Mannobiose (beta-1,4) exchange (EX_manb_e)
   Mannobiose (beta-1,4) → Laminarin (n=30 repeat units, beta -1,3 glc)  (extracellular)

50. mannotriose (beta-1,4) exchange (EX_mantr_e)
   mannotriose (beta-1,4) → malt  (extracellular)

51. mannotetraose exchange (EX_manttr_e)
   mannotetraose → Maltotriose C18H32O16  (extracellular)

52. Melibiose exchange (EX_melib_e)
   Melibiose → Maltotetraose  (extracellular)

53. Mg exchange (EX_mg2_e)
   magnesium ⇌ man  (extracellular)

54. Sodium exchange (EX_na1_e)
   Sodium ⇌ Mannobiose (beta-1,4)  (extracellular)

55. Ammonia exchange (EX_nh4_e)
   Ammonium ⇌ Mannotriose (beta-1,4)  (extracellular)

56. Phosphate exchange (EX_pi_e)
   Phosphate ⇌ Mannotetraose  (extracellular)

57. Putrescine exchange (EX_ptrc_e)
   Putrescine → Melibiose C12H22O11  (extracellular)

58. pullulan (n=1200 repeat units, alpha-1,4 and alph-1,6 bounds) exchange (EX_pullulan1200_e)
   pullulan (n=1200 repeat units, alpha-1,4 and alph-1,6 bounds) → mg2  (extracellular)

59. Raffinose exchange (EX_raffin_e)
   Raffinose → Sodium  (extracellular)

60. D-Ribose exchange (EX_rib_D_e)
   D-Ribose → Ammonium  (extracellular)

61. L-Rhamnose exchange (EX_rmn_e)
   L-Rhamnose → Phosphate  (extracellular)

62. Sulfur exchange (EX_s_e)
   Sulfur ⇌ ptrc  (extracellular)

63. Spermidine exchange (EX_spmd_e)
   Spermidine → Pullulan (n=1200 repeat units, alpha-1,4 and alph-1,6 bounds)  (extracellular)

64. starch n=1200 repeat units (300 repeat units amylose, 900 repeat units amylopectin, corresponds to potatoe starch) exchange (EX_starch1200_e)
   starch n=1200 repeat units (300 repeat units amylose, 900 repeat units amylopectin, corresponds to potatoe starch) → Raffinose C18H32O16  (extracellular)

65. Sucrose exchange (EX_sucr_e)
   Sucrose → D-Ribose  (extracellular)

66. L-Threonine exchange (EX_thr_L_e)
   L-Threonine → rmn  (extracellular)

67. Trehalose exchange (EX_tre_e)
   Trehalose → s  (extracellular)

68. Uracil exchange (EX_ura_e)
   Uracil → spmd  (extracellular)

69. L-Valine exchange (EX_val_L_e)
   L-Valine → Starch n=1200 repeat units (300 repeat units amylose, 900 repeat units amylopectin, corresponds to potatoe starch)  (extracellular)

70. Xanthine exchange (EX_xan_e)
   Xanthine → sucr  (extracellular)

71. Xanthosine exchange (EX_xtsn_e)
   Xanthosine → L-Threonine  (extracellular)

72. D-Xylose exchange (EX_xyl_D_e)
   D-Xylose → tre  (extracellular)

73. xylotriose exchange (EX_xyl3_e)
   xylotriose → ura  (extracellular)

74. Xylan (12 backbone units, 3 glcur side chain) exchange (EX_xylan12_e)
   Xylan (12 backbone units, 3 glcur side chain) → L-Valine  (extracellular)

75. Xylan (4 backbone units, 1 glcur side chain) exchange (EX_xylan4_e)
   Xylan (4 backbone units, 1 glcur side chain) → xan  (extracellular)

76. Xylan (8 backbone units, 2 glcur side chain) exchange (EX_xylan8_e)
   Xylan (8 backbone units, 2 glcur side chain) → xtsn  (extracellular)

77. Xylobiose exchange (EX_xylb_e)
   Xylobiose → D-Xylose  (extracellular)

78. Zinc exchange (EX_zn2_e)
   Zinc ⇌ xyl3  (extracellular)

79. sink 4hba(c) (sink_4hba_c)
   4-Hydroxy-benzyl alcohol [cytoplasm] ⇌ Xylan (12 backbone units, 3 glcur side chain) [extracellular]

80. sink 5mta(c) (sink_5mta_c)
   5-Methylthioadenosine [cytoplasm] ⇌ Xylan (4 backbone units, 1 glcur side chain) [extracellular]

81. apoACP sink (sink_apoACP)
   apoprotein [cytoplasm] ⇌ Xylan (8 backbone units, 2 glcur side chain) [extracellular]

82. sink gcald(c) (sink_gcald_c)
   Glycolaldehyde [cytoplasm] ⇌ xylb [extracellular]

83. sink pap(c) (sink_pap_c)
   Adenosine 3',5'-bisphosphate [cytoplasm] ⇌ zn2 [extracellular]